Pathway figure: Metabolomic Reprogramming of C57BL/6-Macrophages during Early Infection with L. amazonensis
Paper: Metabolomic Reprogramming of C57BL/6-Macrophages during Early Infection with L. amazonensis. Maricruz Mamani-Huanca, et al. Int J Mol Sci. 2021 Jul;22(13):6883. PMC8267886, F6

Caption: Modulation of metabolite content in the L-arginine metabolic pathways in macrophages infected with La-arg− compared to La-WT. Representation of modulated metabolic pathways during the infection of macrophages with L. amazonensis. The blue boxes represent the decreased metabolites, while the red boxes represent the increased metabolites in the comparison of La-arg− to La-WT. The KEGG EC entry of enzymes involved in the pathway is shown as a number close to the arrows, indicating the catalyzed reactions.
